BioModels BIOMD0000000533: Steckmann2012 - Amyloid beta-protein fibrillogenesis (kinetics of secondary structure conversion)

Organism: Homo sapiens
Publication: PMID 22586726
Annotated as: GO:0034205, GO:0070841

Steckmann2012 - Amyloid beta-protein fibrillogenesis (kinetics of secondary structure conversion)
This model is described in the article:
Kinetics of peptide secondary structure conversion during amyloid ?-protein fibrillogenesis.
Steckmann T, Awan Z, Gerstman BS, Chapagain PP.
J. Theor. Biol. 2012 May; 301: 95-102
Abstract:
Amyloid fibrils are a common component in many debilitating human neurological diseases such as Alzheimer's (AD), Parkinson's, and Creutzfeldt-Jakob, and in animal diseases such as BSE. The role of fibrillar ?? proteins in AD has stimulated interest in the kinetics of ?? fibril formation. Kinetic models that include reaction pathways and rate parameters for the various stages of the process can be helpful towards understanding the dynamics on a molecular level. Based upon experimental data, we have developed a mathematical model for the reaction pathways and determined rate parameters for peptide secondary structural conversion and aggregation during the entire fibrillogenesis process from random coil to mature fibrils, including the molecular species that accelerate the conversions. The model and the rate parameters include different molecular structural stages in the nucleation and polymerization processes and the numerical solutions yield graphs of concentrations of different molecular species versus time that are in close agreement with experimental results. The model also allows for the calculation of the time-dependent increase in aggregate size. The calculated results agree well with experimental results, and allow differences in experimental conditions to be included in the calculations. The specific steps of the model and the rate constants that are determined by fitting to experimental data provide insight on the molecular species involved in the fibril formation process.

Compartments: cell (size 1) BTO:0000142

Species
- RCT0: initial 88.1; fixed; UniProt P05067 APP
- alpha: initial 0; fixed; UniProt P05067 APP
- BN1: initial 11.9; fixed; UniProt P05067 APP
- BN2: initial 0; fixed; UniProt P05067 APP
- BN3: initial 0; fixed; UniProt P05067 APP
- BN4: initial 0; fixed; UniProt P05067 APP
- BTX: initial 0; fixed; UniProt P05067 APP
- BM: initial 0; fixed; UniProt P05067 APP
- RCT1: initial 0; fixed; UniProt P05067 APP
- RC: initial 88.1; fixed; UniProt P05067 APP
- beta: initial 11.9; fixed; UniProt P05067 APP

Rules and equations
- RC = RCT0 + RCT1
- beta = BM + BN1 + BN2 + BN3 + BN4 + BTX
- d(RCT0)/dt = (-k0) * (epsilon + BM) * RCT0 - k1 * BTX * RCT0
- d(alpha)/dt = k1 * BTX * RCT0 - k2 * BTX^q * alpha
- d(BN1)/dt = k2 * BTX^q * alpha - 4 * k3 * BN1
- d(BN2)/dt = 4 * k3 * BN1 - 4 * k3 * BN2
- d(BN3)/dt = 4 * k3 * BN2 - 4 * k3 * BN3
- d(BN4)/dt = 4 * k3 * BN3 - 4 * k3 * BN4
- d(BTX)/dt = 4 * k3 * BN4 - k4 * BTX
- d(BM)/dt = k4 * BTX
- d(RCT1)/dt = k0 * (epsilon + BM) * RCT0

Parameters
k0 = 0.59; k1 = 0.672; k2 = 0.678; k3 = 0.0392; k4 = 0.554; q = 2; epsilon = 0